One subsystem of Oliveira2022 - GSM Model of the Xylella fastidiosa’s_iMS508 (BioModels MODEL2205020002), a genome-scale metabolic model of Xylella fastidiosa: 1 reaction and 1 gene.

1. Octanoyl-[acp]+Apoprotein<=>ProteinN6-(octanoyl)lysine+Acyl-carrierprotein, EC 2.3.1.181
   Apoprotein + Octanoyl-[acp] <-> Protein N6-(octanoyl)lysine + Acyl-carrier protein  (cytoplasmic)
   Genes: B9J09_RS08340

Subsystem: Lipoic acid metabolism